aldehyde:oxygen oxidoreductase
KEGG reaction R00635

[Equation]
Aldehyde + Oxygen + H2O <=> Carboxylate + Hydrogen peroxide

[Compounds]
H2O (C00001, H2O)
Oxygen (C00007, O2)
Hydrogen peroxide (C00027, H2O2)
Carboxylate (C00060, CO2R)
Aldehyde (C00071, CHOR)

[Substrate-product pairs]
Carboxylate / Aldehyde (RC00071)
Oxygen / Hydrogen peroxide (RC02755)

[Enzymes]
aldehyde oxidase (EC 1.2.3.1)

[Comment]
general reaction

[Cross-references]
RHEA: 16832
